Caption: Schematic diagram of the role of activated Th17 cells during Con A-induced hepatitis. Con A injection induces IL-23 expression from Kupffer cells (also inducing IL-12, IL-6, TNF-α, and other cytokines) in the liver, then activates Notch signaling in activated Th17 cells (and other types of T cells). AHR-dependent production of IL-22 is pivotal for protection, and RORγt-dependent production of IL-17 is critical for pathogenesis. The IL-17/IL-17R signaling pathway also exacerbates hepatitis by inducing TNF-α and IL-6. Con A: Concanavalin A; AHR: aryl hydrocarbon receptor; RORγt: retinoic acid-related orphan receptor γt; TLR: toll-like receptor; GSI: γ-secretase inhibitor; IL-17R: interleukin-17 receptor.
Paper: Pivotal Roles of T-Helper 17-Related Cytokines, IL-17, IL-22, and IL-23, in Inflammatory Diseases. Ning Qu, et al. Clin Dev Immunol. 2013;2013:968549. PMC3728507, F3
Pathway figure: Role of activated Th17 cells during Con A-induced hepatitis
